# Bile acid biosynthesis
KEGG network variation map nt06022, Homo sapiens
Category: 

[Members]
* Bile acid biosynthesis (N00805): Cholesterol -- (CYP7A1,CYP7B1,CYP39A1) >> HSD3B7 >> CYP8B1 >> AKR1D1 >> AKR1C4 >> CYP27A1 >> SLC27A5 >> AMACR >> ACOX2 >> HSD17B4 >> SCP2 >> ACOT8 -> Cholate
* ACOX2 deficiency in bile acid biosynthesis (N00806): Cholesterol -- (CYP7A1,CYP7B1,CYP39A1) >> HSD3B7 >> CYP8B1 >> AKR1D1 >> AKR1C4 >> CYP27A1 >> SLC27A5 >> AMACR >> ACOX2*
* AMACR deficiency in bile acid biosynthesis (N00807): Cholesterol -- (CYP7A1,CYP7B1,CYP39A1) >> HSD3B7 >> CYP8B1 >> AKR1D1 >> AKR1C4 >> CYP27A1 >> SLC27A5 >> AMACR*
* CYP27A1 deficiency in bile acid biosynthesis (N00808): Cholesterol -- (CYP7A1,CYP7B1,CYP39A1) >> HSD3B7 >> CYP8B1 >> AKR1D1 >> AKR1C4 >> CYP27A1*
* AKR1D1 deficiency in bile acid biosynthesis (N00809): Cholesterol -- (CYP7A1,CYP7B1,CYP39A1) >> HSD3B7 >> CYP8B1 >> AKR1D1*
* HSD3B7 deficiency in bile acid biosynthesis (N00810): Cholesterol -- (CYP7A1,CYP7B1,CYP39A1) >> HSD3B7*
* CYP7B1 deficiency in bile acid biosynthesis (N00811): Cholesterol -- CYP7B1*

[Diseases]
* Congenital bile acid synthesis defect (CBAS) (H00628)

[Cross-references]
* PATH: hsa00120
* MD: hsa_M00104
* PATH: hsa00120
* MD: hsa_M00104
